Target: H3BM21+ITGAV
Organism: Homo sapiens
Identifier: complex of H3BM21_P06756

Regulation collected from pathway and interaction resources:
- CCN1 (CCN family member 1) acts on H3BM21+ITGAV [Baccin2019; PMID 16988024]
- CCN2 (CCN family member 2) acts on H3BM21+ITGAV [Baccin2019; PMID 16988024]
- CX3CL1 acts on H3BM21+ITGAV [Baccin2019; PMID 23125415]
- EDIL3 (EGF-like repeat and discoidin I-like domain-containing protein 3) acts on H3BM21+ITGAV [Baccin2019; PMID 25980764]
- FBN1 (Fibrillin-1) acts on H3BM21+ITGAV [Baccin2019; PMID 16988024]
- FGG (Fibrinogen gamma chain) acts on H3BM21+ITGAV [Baccin2019; PMID 16988024]
- FN1 (Fibronectin) acts on H3BM21+ITGAV [Baccin2019; PMID 16988024]
- IBSP (Integrin-binding sialoprotein) acts on H3BM21+ITGAV [Baccin2019; PMID 16988024]
- ICAM4 (Intercellular adhesion molecule 4) acts on H3BM21+ITGAV [Baccin2019; PMID 16988024]
- MFGE8 (Lactadherin) acts on H3BM21+ITGAV [Baccin2019; PMID 16988024]
- MMP2 (72 kDa type IV collagenase) acts on H3BM21+ITGAV [Baccin2019; PMID 16988024]
- PECAM1 (Platelet endothelial cell adhesion molecule) acts on H3BM21+ITGAV [Baccin2019; PMID 16988024]
- TGFB1 (Transforming growth factor beta-1 proprotein) acts on H3BM21+ITGAV [Baccin2019; PMID 27761847]
- TNC (Tenascin) acts on H3BM21+ITGAV [Baccin2019; PMID 16988024]
- VTN (Vitronectin) acts on H3BM21+ITGAV [Baccin2019; PMID 16988024]

Intercellular roles and location: cell surface, cell surface ligand, receptor